Automatic matches of the figure's words to Homo sapiens gene names (unchecked): SIRT6, NANOG, SOX2, LINC-ROR, SMAD2, SMAD3, NODAL, GAS5, SMAD4

Caption: Mechanisms of lncRNA in regulating stem cell pluripotency. Nuclear lncRNAs regulate the expression of pluripotent genes via chromatin remodeling. While lncRNAs in cytosol mainly act as post-transcriptional regulators. They work as miRNA sponges to affect gene expression or signaling pathway.
Paper: LncRNA Functions as a New Emerging Epigenetic Factor in Determining the Fate of Stem Cells. Jingcheng Chen, et al. Front Genet. 2020;11:277. PMC7137347, FIGURE 1
Pathway figure: LncRNA in regulating stem cell pluripotency
